Organism: Mus musculus
Source: miRTarBase
Content: experimentally tested microRNA to target interactions; genes are those of the organism named

Weak evidence from HITS-CLIP聽, PMID 24038734 (1):
Thbs1

microRNA: hsa-miR-616-3p
